Reaction: NAD+ + H2O + Aldehyde <-> NADH + H+ + Fatty acid (SABIO-RK)
Pathways: Fatty acid metabolism
KEGG Reaction: R00631